Organism: Drosophila melanogaster

Ligands in cell-cell communication lists:
1. [this receptor]: listed by FlyPhoneDB, FlyPhoneDB2; other; high rank; annotation

Receptor: Dscam3